Hierarchy: Enzymes (part 18 of 31)
KEGG BRITE hierarchy ko01000

[2. Transferases]
    2.7.7.97 3-hydroxy-4-methylanthranilate adenylyltransferase
      K21284 acmA, sibE; 3-hydroxy-4-methylanthranilate adenylyltransferase [EC:2.7.7.97]
    2.7.7.99 N-acetyl-alpha-D-muramate 1-phosphate uridylyltransferase
      K00992 murU; N-acetyl-alpha-D-muramate 1-phosphate uridylyltransferase [EC:2.7.7.99]
    2.7.7.100 SAMP-activating enzyme
      K22837 ubaA; SAMP-activating enzyme [EC:2.7.7.100]
    2.7.7.101 DNA primase DnaG
      K02316 dnaG; DNA primase [EC:2.7.7.101]
    2.7.7.102 DNA primase AEP
      K02683 priS, pri1, priA; DNA primase small subunit [EC:2.7.7.102]
      K02684 PRI1; DNA primase small subunit [EC:2.7.7.102]
      K22761 PRIMPOL; DNA-directed primase/polymerase protein [EC:2.7.7.102 2.7.7.7]
    2.7.7.103 L-glutamine-phosphate cytidylyltransferase
      K01009 E2.7.7.103; L-glutamine-phosphate cytidylyltransferase [EC:2.7.7.103]
    2.7.7.104 2-hydroxyethylphosphonate cytidylyltransferase
      K23999 fom1; phosphoenolpyruvate phosphomutase / 2-hydroxyethylphosphonate cytidylyltransferase [EC:5.4.2.9 2.7.7.104]
    2.7.7.105 phosphoenolpyruvate guanylyltransferase
      K14941 cofC, fbiD; 2-phospho-L-lactate/phosphoenolpyruvate guanylyltransferase [EC:2.7.7.68 2.7.7.105]
    2.7.7.106 3-phospho-D-glycerate guanylyltransferase
    2.7.7.107 (2-aminoethyl)phosphonate cytidylyltransferase
      K25574 pntC; (2-aminoethyl)phosphonate cytidylyltransferase [EC:2.7.7.107]
    2.7.7.108 protein adenylyltransferase
      K04095 fic, FICD, HYPE; cell filamentation protein, protein adenylyltransferase [EC:2.7.7.108]
      K08997 SELENOO, selO; protein adenylyltransferase [EC:2.7.7.108]
      K15480 drrA, sidM; effector protein DrrA/SidM [EC:2.7.7.108]
      K26083 ibpA, pfhB2; protein adenylyltransferase / cysteine protease [EC:2.7.7.108 3.4.22.-]
      K26088 vopS; protein adenylyltransferase VopS [EC:2.7.7.108]
    2.7.7.109 pyridinol guanylyltransferase
      K28007 hcgB; pyridinol guanylyltransferase [EC:2.7.7.109]
    2.7.7.110 guanylylpyridinol adenylase
      K28010 hcgE; guanylylpyridinol adenylase [EC:2.7.7.110]
  2.7.8 Transferases for other substituted phosphate groups
    2.7.8.1 ethanolaminephosphotransferase
      K00993 EPT1; ethanolaminephosphotransferase [EC:2.7.8.1]
      K13644 CEPT1; choline/ethanolamine phosphotransferase [EC:2.7.8.1 2.7.8.2]
    2.7.8.2 diacylglycerol cholinephosphotransferase
      K00994 CHPT1, CPT1; diacylglycerol cholinephosphotransferase [EC:2.7.8.2]
      K13644 CEPT1; choline/ethanolamine phosphotransferase [EC:2.7.8.1 2.7.8.2]
    2.7.8.3 ceramide cholinephosphotransferase
    2.7.8.4 serine-phosphoethanolamine synthase
    2.7.8.5 CDP-diacylglycerol---glycerol-3-phosphate 1-phosphatidyltransferase
      K00995 PGS1, pgsA; CDP-diacylglycerol---glycerol-3-phosphate 3-phosphatidyltransferase [EC:2.7.8.5]
    2.7.8.6 undecaprenyl-phosphate galactose phosphotransferase
      K00996 rfbP; undecaprenyl-phosphate galactose phosphotransferase [EC:2.7.8.6]
    2.7.8.7 holo-[acyl-carrier-protein] synthase
      K00997 acpS; holo-[acyl-carrier protein] synthase [EC:2.7.8.7]
      K02362 entD, pptT; enterobactin synthetase component D / holo-[acyl-carrier protein] synthase [EC:6.3.2.14 2.7.8.7]
    2.7.8.8 CDP-diacylglycerol---serine O-phosphatidyltransferase
      K00998 pssA; CDP-diacylglycerol---serine O-phosphatidyltransferase [EC:2.7.8.8]
      K17103 CHO1, pssA; CDP-diacylglycerol---serine O-phosphatidyltransferase [EC:2.7.8.8]
    2.7.8.9 phosphomannan mannosephosphotransferase
    2.7.8.10 sphingosine cholinephosphotransferase
    2.7.8.11 CDP-diacylglycerol---inositol 3-phosphatidyltransferase
      K00999 CDIPT; CDP-diacylglycerol--inositol 3-phosphatidyltransferase [EC:2.7.8.11]
    2.7.8.12 teichoic acid poly(glycerol phosphate) polymerase
      K09809 tagF; CDP-glycerol glycerophosphotransferase [EC:2.7.8.12]
    2.7.8.13 phospho-N-acetylmuramoyl-pentapeptide-transferase
      K01000 mraY; phospho-N-acetylmuramoyl-pentapeptide-transferase [EC:2.7.8.13]
    2.7.8.14 CDP-ribitol ribitolphosphotransferase
      K18704 tarL; CDP-ribitol ribitolphosphotransferase / teichoic acid ribitol-phosphate polymerase [EC:2.7.8.14 2.7.8.47]
    2.7.8.15 UDP-N-acetylglucosamine---dolichyl-phosphate N-acetylglucosaminephosphotransferase
      K01001 ALG7, DPAGT1, aglH; UDP-N-acetylglucosamine--dolichyl-phosphate N-acetylglucosaminephosphotransferase [EC:2.7.8.15]
    2.7.8.17 UDP-N-acetylglucosamine---lysosomal-enzyme N-acetylglucosaminephosphotransferase
      K08239 GNPTAB; UDP-N-acetylglucosamine-lysosomal-enzyme [EC:2.7.8.17]
    2.7.8.18 UDP-galactose---UDP-N-acetylglucosamine galactose phosphotransferase
    2.7.8.19 UDP-glucose---glycoprotein glucose phosphotransferase
    2.7.8.20 phosphatidylglycerol---membrane-oligosaccharide glycerophosphotransferase
      K01002 mdoB; phosphoglycerol transferase [EC:2.7.8.20]
      K19005 ltaS; lipoteichoic acid synthase [EC:2.7.8.20]
    2.7.8.21 membrane-oligosaccharide glycerophosphotransferase
    2.7.8.22 1-alkenyl-2-acylglycerol choline phosphotransferase
    2.7.8.23 carboxyvinyl-carboxyphosphonate phosphorylmutase
      K12909 phpI; carboxyvinyl-carboxyphosphonate phosphorylmutase [EC:2.7.8.23]
    2.7.8.24 phosphatidylcholine synthase
      K01004 pcs; phosphatidylcholine synthase [EC:2.7.8.24]
    2.7.8.26 adenosylcobinamide-GDP ribazoletransferase
      K02233 E2.7.8.26, cobS, cobV; adenosylcobinamide-GDP ribazoletransferase [EC:2.7.8.26]
    2.7.8.27 sphingomyelin synthase
      K04714 SGMS; sphingomyelin synthase / ceramide phosphoethanolamine synthase / phosphatidylethanolamine phospholipase C [EC:2.7.8.27 2.7.8.48 3.1.4.62]
    2.7.8.28 2-phospho-L-lactate transferase
      K11212 cofD; LPPG:FO 2-phospho-L-lactate transferase [EC:2.7.8.28]
    2.7.8.29 L-serine-phosphatidylethanolamine phosphatidyltransferase
      K08730 PTDSS2; phosphatidylserine synthase 2 [EC:2.7.8.29]
    2.7.8.31 undecaprenyl-phosphate glucose phosphotransferase
      K03606 wcaJ; undecaprenyl-phosphate glucose phosphotransferase [EC:2.7.8.31]
      K13656 gumD; undecaprenyl-phosphate glucose phosphotransferase [EC:2.7.8.31]
      K25887 aceA; undecaprenyl-phosphate glucose phosphotransferase [EC:2.7.8.31]
    2.7.8.32 3-O-alpha-D-mannopyranosyl-alpha-D-mannopyranose xylosylphosphotransferase
      K18706 XPT1; 3-O-alpha-D-mannopyranosyl-alpha-D-mannopyranose xylosylphosphotransferase [EC:2.7.8.32]
    2.7.8.33 UDP-N-acetylglucosamine---undecaprenyl-phosphate N-acetylglucosaminephosphotransferase
      K02851 wecA, tagO, rfe; UDP-GlcNAc:undecaprenyl-phosphate/decaprenyl-phosphate GlcNAc-1-phosphate transferase [EC:2.7.8.33 2.7.8.35]
    2.7.8.34 CDP-L-myo-inositol myo-inositolphosphotransferase
      K07291 dipps; CDP-L-myo-inositol myo-inositolphosphotransferase [EC:2.7.8.34]
      K23992 K23992; 1L-myo-inositol 1-phosphate cytidylyltransferase / CDP-L-myo-inositol myo-inositolphosphotransferase [EC:2.7.7.74 2.7.8.34]
    2.7.8.35 UDP-N-acetylglucosamine---decaprenyl-phosphate N-acetylglucosaminephosphotransferase
      K02851 wecA, tagO, rfe; UDP-GlcNAc:undecaprenyl-phosphate/decaprenyl-phosphate GlcNAc-1-phosphate transferase [EC:2.7.8.33 2.7.8.35]
    2.7.8.36 undecaprenyl phosphate N,N'-diacetylbacillosamine 1-phosphate transferase
      K15915 pglC; undecaprenyl phosphate N,N'-diacetylbacillosamine 1-phosphate transferase [EC:2.7.8.36]
    2.7.8.37 alpha-D-ribose 1-methylphosphonate 5-triphosphate synthase
      K05780 phnL; alpha-D-ribose 1-methylphosphonate 5-triphosphate synthase subunit PhnL [EC:2.7.8.37]
      K06164 phnI; alpha-D-ribose 1-methylphosphonate 5-triphosphate synthase subunit PhnI [EC:2.7.8.37]
      K06165 phnH; alpha-D-ribose 1-methylphosphonate 5-triphosphate synthase subunit PhnH [EC:2.7.8.37]
      K06166 phnG; alpha-D-ribose 1-methylphosphonate 5-triphosphate synthase subunit PhnG [EC:2.7.8.37]
    2.7.8.38 archaetidylserine synthase
      K19665 pssA; archaetidylserine synthase [EC:2.7.8.38]
    2.7.8.39 archaetidylinositol phosphate synthase
      K17884 E2.7.8.39; archaetidylinositol phosphate synthase [EC:2.7.8.39]
    2.7.8.40 UDP-N-acetylgalactosamine-undecaprenyl-phosphate N-acetylgalactosaminephosphotransferase
      K21303 wecP; UDP-GalNAc:undecaprenyl-phosphate GalNAc-1-phosphate transferase [EC:2.7.8.40]
    2.7.8.41 cardiolipin synthase (CMP-forming)
      K08744 CRLS; cardiolipin synthase (CMP-forming) [EC:2.7.8.41]
    2.7.8.42 Kdo2-lipid A phosphoethanolamine 7''-transferase
      K12975 eptB; KDO II ethanolaminephosphotransferase [EC:2.7.8.42]
    2.7.8.43 lipid A phosphoethanolamine transferase
      K03760 eptA, pmrC; lipid A ethanolaminephosphotransferase [EC:2.7.8.43]
    2.7.8.44 teichoic acid glycerol-phosphate primase
      K21285 tagB, tarB; teichoic acid glycerol-phosphate primase [EC:2.7.8.44]
    2.7.8.45 teichoic acid glycerol-phosphate transferase
      K21591 tarF; teichoic acid glycerol-phosphate transferase [EC:2.7.8.45]
    2.7.8.46 teichoic acid ribitol-phosphate primase
      K21592 tarK; teichoic acid ribitol-phosphate primase [EC:2.7.8.46]
    2.7.8.47 teichoic acid ribitol-phosphate polymerase
      K18704 tarL; CDP-ribitol ribitolphosphotransferase / teichoic acid ribitol-phosphate polymerase [EC:2.7.8.14 2.7.8.47]
    2.7.8.48 ceramide phosphoethanolamine synthase
      K04714 SGMS; sphingomyelin synthase / ceramide phosphoethanolamine synthase / phosphatidylethanolamine phospholipase C [EC:2.7.8.27 2.7.8.48 3.1.4.62]
      K22697 SAMD8; ceramide phosphoethanolamine synthase / phosphatidylethanolamine phospholipase C [EC:2.7.8.48 3.1.4.62]
      K26283 CPES; ceramide phosphoethanolamine synthase [EC:2.7.8.48]
  2.7.9 Phosphotransferases with paired acceptors
    2.7.9.1 pyruvate, phosphate dikinase
      K01006 ppdK; pyruvate, orthophosphate dikinase [EC:2.7.9.1]
    2.7.9.2 pyruvate, water dikinase
      K01007 pps, ppsA; pyruvate, water dikinase [EC:2.7.9.2]
    2.7.9.3 selenide, water dikinase
      K01008 selD, SEPHS; selenide, water dikinase [EC:2.7.9.3]
    2.7.9.4 alpha-glucan, water dikinase
      K08244 R1; alpha-glucan, water dikinase [EC:2.7.9.4]
    2.7.9.5 phosphoglucan, water dikinase
      K15535 PWD; phosphoglucan, water dikinase [EC:2.7.9.5]
    2.7.9.6 rifampicin phosphotransferase
      K22579 rph; rifampicin phosphotransferase [EC:2.7.9.6]
    2.7.9.7 phenolic phosphate synthase
      K29106 fpsC; phenolic phosphate synthase [EC:2.7.9.7]
  2.7.10 Protein-tyrosine kinases
    2.7.10.1 receptor protein-tyrosine kinase
      K03176 NTRK1, TRKA; neurotrophic tyrosine kinase receptor type 1 [EC:2.7.10.1]
      K04360 NTRK2, TRKB; neurotrophic tyrosine kinase receptor type 2 [EC:2.7.10.1]
      K04361 EGFR, ERBB1; epidermal growth factor receptor [EC:2.7.10.1]
      K04362 FGFR1, CD331; fibroblast growth factor receptor 1 [EC:2.7.10.1]
      K04363 PDGFRA, CD140A; platelet-derived growth factor receptor alpha [EC:2.7.10.1]
      K04527 INSR, CD220; insulin receptor [EC:2.7.10.1]
      K05083 ERBB2, HER2, CD340; receptor tyrosine-protein kinase erbB-2 [EC:2.7.10.1]
      K05084 ERBB3, HER3; receptor tyrosine-protein kinase erbB-3 [EC:2.7.10.1]
      K05085 ERBB4, HER4; receptor tyrosine-protein kinase erbB-4 [EC:2.7.10.1]
      K05086 INSRR; insulin receptor-related receptor [EC:2.7.10.1]
      K05087 IGF1R, CD221; insulin-like growth factor 1 receptor [EC:2.7.10.1]
      K05088 ROS1; proto-oncogene tyrosine-protein kinase ROS [EC:2.7.10.1]
      K05089 PDGFRB, CD140B; platelet-derived growth factor receptor beta [EC:2.7.10.1]
      K05090 CSF1R, FMS, CD115; macrophage colony-stimulating factor 1 receptor [EC:2.7.10.1]
      K05091 KIT, SCFR, CD117; proto-oncogene tyrosine-protein kinase Kit [EC:2.7.10.1]
      K05092 FLT3, FLK2, CD135; fms-related tyrosine kinase 3 [EC:2.7.10.1]
      K05093 FGFR2, CD332; fibroblast growth factor receptor 2 [EC:2.7.10.1]
      K05094 FGFR3, CD333; fibroblast growth factor receptor 3 [EC:2.7.10.1]
      K05095 FGFR4, CD334; fibroblast growth factor receptor 4 [EC:2.7.10.1]
      K05096 FLT1, VEGFR1; FMS-like tyrosine kinase 1 [EC:2.7.10.1]
      K05097 FLT4, VEGFR3; FMS-like tyrosine kinase 4 [EC:2.7.10.1]
      K05098 KDR, VEGFR2, CD309; kinase insert domain protein receptor [EC:2.7.10.1]
      K05099 MET, HGFR; proto-oncogene tyrosine-protein kinase Met [EC:2.7.10.1]
      K05100 MST1R, RON, CD136; macrophage-stimulating 1 receptor [EC:2.7.10.1]
      K05101 NTRK3, TRKC; neurotrophic tyrosine kinase, receptor type 3 [EC:2.7.10.1]
      K05102 EPHA1, EPH; Eph receptor A1 [EC:2.7.10.1]
      K05103 EPHA2, ECK; Eph receptor A2 [EC:2.7.10.1]
      K05104 EPHA3, HEK, TYRO4; Eph receptor A3 [EC:2.7.10.1]
      K05105 EPHA4, SEK, TYRO1; Eph receptor A4 [EC:2.7.10.1]
      K05106 EPHA5, EHK1, TYRO4; Eph receptor A5 [EC:2.7.10.1]
      K05107 EPHA6, EHK2; Eph receptor A6 [EC:2.7.10.1]
      K05108 EPHA7, EHK3, HEK11; EphA7 [EC:2.7.10.1]
      K05109 EPHA8, EEK; Eph receptor A8 [EC:2.7.10.1]
      K05110 EPHB1, ELK, NET; Eph receptor B1 [EC:2.7.10.1]
      K05111 EPHB2, ERK, DRT; Eph receptor B2 [EC:2.7.10.1]
      K05112 EPHB3, HEK2, ETK2; Eph receptor B3 [EC:2.7.10.1]
      K05113 EPHB4, HTK; Eph receptor B4 [EC:2.7.10.1]
      K05114 EPHB6; Eph receptor B6 [EC:2.7.10.1]
      K05115 AXL, UFO; AXL receptor tyrosine kinase [EC:2.7.10.1]
      K05116 TYRO3, RSE; TYRO3 protein tyrosine kinase 3 [EC:2.7.10.1]
      K05117 MERTK, MER; c-mer proto-oncogene tyrosine kinase [EC:2.7.10.1]
      K05118 LTK; leukocyte tyrosine kinase [EC:2.7.10.1]
      K05119 ALK, CD246; anaplastic lymphoma kinase [EC:2.7.10.1]
      K05120 TIE1; tyrosine kinase receptor 1 [EC:2.7.10.1]
      K05121 TEK, TIE2, CD202; endothelial-specific receptor tyrosine kinase [EC:2.7.10.1]
      K05122 ROR1, NTRKR1; receptor tyrosine kinase-like orphan receptor 1 [EC:2.7.10.1]
      K05123 ROR2, NTRKR2; receptor tyrosine kinase-like orphan receptor 2 [EC:2.7.10.1]
      K05124 DDR1, NEP, CD167a; discoidin domain receptor family member 1 [EC:2.7.10.1]
      K05125 DDR2, TKT, CD167b; discoidin domain receptor family member 2 [EC:2.7.10.1]
      K05126 RET; proto-oncogene tyrosine-protein kinase Ret [EC:2.7.10.1]
      K05127 PTK7, CCK4; PTK7 protein tyrosine kinase 7 [EC:2.7.10.1]
      K05128 RYK; RYK receptor-like tyrosine kinase [EC:2.7.10.1]
      K05129 MUSK; muscle, skeletal, receptor tyrosine kinase [EC:2.7.10.1]
      K08252 E2.7.10.1; receptor protein-tyrosine kinase [EC:2.7.10.1]
      K08897 EPHA10; Eph receptor A10 [EC:2.7.10.1]
      K08898 LMTK2; lemur tyrosine kinase 2 [EC:2.7.10.1]
      K08899 LMTK3; lemur tyrosine kinase 3 [EC:2.7.10.1]
      K12378 TOR; tyrosine-protein kinase receptor torso [EC:2.7.10.1]
      K13415 BRI1; protein brassinosteroid insensitive 1 [EC:2.7.10.1 2.7.11.1]
      K13416 BAK1; brassinosteroid insensitive 1-associated receptor kinase 1 [EC:2.7.10.1 2.7.11.1]
      K13417 SERK4, BKK1; somatic embryogenesis receptor kinase 4 [EC:2.7.10.1 2.7.11.1]
      K13418 SERK1; somatic embryogenesis receptor kinase 1 [EC:2.7.10.1 2.7.11.1]
      K17480 AATK, LMTK1; lemur tyrosine kinase 1 [EC:2.7.10.1]
    2.7.10.2 non-specific protein-tyrosine kinase
      K04447 JAK2; Janus kinase 2 [EC:2.7.10.2]
      K05703 FYN; tyrosine-protein kinase Fyn [EC:2.7.10.2]
      K05704 SRC; tyrosine-protein kinase Src [EC:2.7.10.2]
      K05705 YES1; tyrosine-protein kinase Yes [EC:2.7.10.2]
      K05725 PTK2, FAK; focal adhesion kinase 1 [EC:2.7.10.2]
      K05854 LYN; tyrosine-protein kinase Lyn [EC:2.7.10.2]
      K05855 SYK; spleen tyrosine kinase [EC:2.7.10.2]
      K05856 LCK; lymphocyte cell-specific protein tyrosine kinase [EC:2.7.10.2]
      K05871 PTK2B, FAK2; focal adhesion kinase 2 [EC:2.7.10.2]
      K06619 ABL1; abelson tyrosine-protein kinase 1 [EC:2.7.10.2]
      K07360 ZAP70; tyrosine-protein kinase ZAP-70 [EC:2.7.10.2]
      K07363 ITK; IL2-inducible T-cell kinase [EC:2.7.10.2]
      K07364 TEC; tyrosine-protein kinase Tec [EC:2.7.10.2]
      K07370 BTK; Bruton agammaglobulinemia tyrosine kinase [EC:2.7.10.2]
      K07527 FES, FPS; tyrosine-protein kinase Fes/Fps [EC:2.7.10.2]
      K08016 TXK, RLK; tyrosine-protein kinase TXK [EC:2.7.10.2]
      K08253 E2.7.10.2; non-specific protein-tyrosine kinase [EC:2.7.10.2]
      K08885 TNK1; non-receptor tyrosine-protein kinase TNK1 [EC:2.7.10.2]
      K08886 TNK2, ACK1; activated CDC42 kinase 1 [EC:2.7.10.2 2.7.11.1]
      K08887 ABL2; abelson tyrosine-protein kinase 2 [EC:2.7.10.2]
      K08888 MATK; megakaryocyte-associated tyrosine kinase [EC:2.7.10.2]
      K08889 FER, TYK3; tyrosine-protein kinase Fer [EC:2.7.10.2]
      K08890 BLK; B lymphoid tyrosine kinase [EC:2.7.10.2]
      K08891 FGR, SRC2; tyrosine-protein kinase Fgr [EC:2.7.10.2]
      K08892 FRK, PTK5; fyn-related kinase [EC:2.7.10.2]
      K08893 HCK; hemopoietic cell kinase [EC:2.7.10.2]
      K08894 PTK6, BRK; protein tyrosine kinase 6 [EC:2.7.10.2]
      K08895 SRMS; tyrosine-protein kinase Srms [EC:2.7.10.2]
      K08896 BMX, ETK; cytoplasmic tyrosine-protein kinase BMX [EC:2.7.10.2]
      K11217 JAK1; Janus kinase 1 [EC:2.7.10.2]
      K11218 JAK3; Janus kinase 3 [EC:2.7.10.2]
      K11219 TYK2; non-receptor tyrosine-protein kinase TYK2 [EC:2.7.10.2]
      K17510 STYK1; tyrosine-protein kinase STYK1 [EC:2.7.10.2]
      K17511 YRK; proto-oncogene tyrosine-protein kinase YRK [EC:2.7.10.2]
      K17512 SHARK; tyrosine-protein kinase shark [EC:2.7.10.2]
      K17537 SGK223; tyrosine-protein kinase SgK223 [EC:2.7.10.2]
      K17538 PEAK1, SGK269; pseudopodium-enriched atypical kinase 1 [EC:2.7.10.2]
      K17548 PKDCC; extracellular tyrosine-protein kinase PKDCC [EC:2.7.10.2]
      K23453 src; RSV tyrosine-protein kinase transforming protein Src [EC:2.7.10.2]
    2.7.10.3 bacterial tyrosine kinase
      K00903 epsB, capB; protein-tyrosine kinase [EC:2.7.10.3]
      K16554 exoP, vpsO; polysaccharide biosynthesis transport protein [EC:2.7.10.3]
      K16692 etk-wzc; tyrosine-protein kinase Etk/Wzc [EC:2.7.10.3]
      K25588 K25588; tyrosine-protein kinase [EC:2.7.10.3]
    2.7.10.4 [Src-family] C-terminal protein kinase
      K05728 CSK; C-terminal Src kinase [EC:2.7.10.4]
  2.7.11 Protein-serine/threonine kinases
    2.7.11.1 non-specific serine/threonine protein kinase
      K00924 TMK; receptor protein kinase TMK [EC:2.7.11.1]
      K02178 BUB1; checkpoint serine/threonine-protein kinase [EC:2.7.11.1]
      K02214 CDC7; cell division control protein 7 [EC:2.7.11.1]
      K02216 CHEK1; serine/threonine-protein kinase CHEK1 [EC:2.7.11.1]
      K02218 CSNK1, CKI; casein kinase 1 [EC:2.7.11.1]
      K02861 RIPK1, RIP1; receptor-interacting serine/threonine-protein kinase 1 [EC:2.7.11.1]
      K03097 CSNK2A; casein kinase II subunit alpha [EC:2.7.11.1]
      K03114 SWE1; mitosis inhibitor protein kinase SWE1 [EC:2.7.11.1]
      K03125 TAF1; transcription initiation factor TFIID subunit 1 [EC:2.3.1.48 2.7.11.1]
      K04365 BRAF; B-Raf proto-oncogene serine/threonine-protein kinase [EC:2.7.11.1]
      K04366 RAF1; RAF proto-oncogene serine/threonine-protein kinase [EC:2.7.11.1]
      K04367 MOS; proto-oncogene serine/threonine-protein kinase mos [EC:2.7.11.1]
      K04372 MKNK, MNK; MAP kinase interacting serine/threonine kinase [EC:2.7.11.1]
      K04373 RPS6KA; ribosomal protein S6 kinase alpha-1/2/3/6 [EC:2.7.11.1]
      K04406 MAP4K3, GLK; mitogen-activated protein kinase kinase kinase kinase 3 [EC:2.7.11.1]
      K04407 MAP4K4, HGK; mitogen-activated protein kinase kinase kinase kinase 4 [EC:2.7.11.1]
      K04408 MAP4K1, HPK1; mitogen-activated protein kinase kinase kinase kinase 1 [EC:2.7.11.1]
      K04409 PAK1; p21-activated kinase 1 [EC:2.7.11.1]
      K04410 PAK2; p21-activated kinase 2 [EC:2.7.11.1]
      K04413 MINK; misshapen/NIK-related kinase [EC:2.7.11.1]
      K04414 MAP4K2, GCK; mitogen-activated protein kinase kinase kinase kinase 2 [EC:2.7.11.1]
      K04429 TAO; thousand and one amino acid protein kinase [EC:2.7.11.1]
      K04442 MAPKAPK5, PRAK; mitogen-activated protein kinase-activated protein kinase 5 [EC:2.7.11.1]
      K04443 MAPKAPK2; mitogen-activated protein kinase-activated protein kinase 2 [EC:2.7.11.1]
      K04444 MAPKAPK3; mitogen-activated protein kinase-activated protein kinase 3 [EC:2.7.11.1]
      K04445 RPS6KA5, MSK1; ribosomal protein S6 kinase alpha-5 [EC:2.7.11.1]
      K04456 AKT; RAC serine/threonine-protein kinase [EC:2.7.11.1]
      K04688 RPS6KB; ribosomal protein S6 kinase beta [EC:2.7.11.1]
      K04702 PIM1; proto-oncogene serine/threonine-protein kinase Pim-1 [EC:2.7.11.1]
      K04728 ATM, TEL1; serine-protein kinase ATM [EC:2.7.11.1]
      K04730 IRAK1; interleukin-1 receptor-associated kinase 1 [EC:2.7.11.1]
      K04731 IRAK2; interleukin-1 receptor-associated kinase 2 [EC:2.7.11.1]
      K04732 IRAK3; interleukin-1 receptor-associated kinase 3 [EC:2.7.11.1]
      K04733 IRAK4; interleukin-1 receptor-associated kinase 4 [EC:2.7.11.1]
      K04757 rsbW; serine/threonine-protein kinase RsbW (anti-sigma-B/F factor) [EC:2.7.11.1]
      K04981 TRPM6, CHAK2; transient receptor potential cation channel subfamily M member 6 [EC:2.7.11.1]
      K04982 TRPM7, CHAK1; transient receptor potential cation channel subfamily M member 7 [EC:2.7.11.1]
      K05688 PINK1; PTEN induced putative kinase 1 [EC:2.7.11.1]
      K05733 PAK3, MRX30; p21-activated kinase 3 [EC:2.7.11.1]
      K05734 PAK4; p21-activated kinase 4 [EC:2.7.11.1]
      K05735 PAK6; p21-activated kinase 6 [EC:2.7.11.1]
      K05736 PAK5, PAK7; p21-activated kinase 5 [EC:2.7.11.1]
      K05743 LIMK1; LIM domain kinase 1 [EC:2.7.11.1]
      K05744 LIMK2; LIM domain kinase 2 [EC:2.7.11.1]
      K06103 CASK; calcium/calmodulin-dependent serine protein kinase [EC:2.7.11.1]
      K06228 FU; fused [EC:2.7.11.1]
      K06272 ILK; integrin-linked kinase [EC:2.7.11.1]
      K06276 PDPK1; 3-phosphoinositide dependent protein kinase-1 [EC:2.7.11.1]
      K06379 spoIIAB; stage II sporulation protein AB (anti-sigma F factor) [EC:2.7.11.1]
      K06632 WEE1; wee1-like protein kinase [EC:2.7.11.1]
      K06633 PKMYT; membrane-associated tyrosine- and threonine-specific cdc2-inhibitory kinase [EC:2.7.11.1]
      K06637 BUB1B, BUBR1, MAD3L; mitotic checkpoint serine/threonine-protein kinase BUB1 beta [EC:2.7.11.1]
      K06640 ATR; serine/threonine-protein kinase ATR [EC:2.7.11.1]
      K06641 CHEK2; serine/threonine-protein kinase CHEK2 [EC:2.7.11.1]
      K06642 PRKDC; DNA-dependent protein kinase catalytic subunit [EC:2.7.11.1]
      K06683 CDC15; cell division control protein CDC15 [EC:2.7.11.1]
      K07154 hipA; serine/threonine-protein kinase HipA [EC:2.7.11.1]
      K07178 RIOK1; RIO kinase 1 [EC:2.7.11.1]
      K07179 RIOK2; RIO kinase 2 [EC:2.7.11.1]
      K07203 MTOR, FRAP, TOR; serine/threonine-protein kinase mTOR [EC:2.7.11.1]
      K07298 STK11, LKB1; serine/threonine-protein kinase 11 [EC:2.7.11.1]
      K08060 CIITA; MHC class II transactivator [EC:2.7.11.1]
      K08269 ULK2, ATG1; serine/threonine-protein kinase ULK2 [EC:2.7.11.1]
      K08282 E2.7.11.1; non-specific serine/threonine protein kinase [EC:2.7.11.1]
      K08333 PIK3R4, VPS15; phosphoinositide-3-kinase, regulatory subunit 4 [EC:2.7.11.1]
      K08788 DMPK; dystrophia myotonica-protein kinase [EC:2.7.11.1]
      K08790 STK38, NDR; serine/threonine kinase 38 [EC:2.7.11.1]
      K08791 LATS1_2, Wts; serine/threonine-protein kinase LATS1/2 [EC:2.7.11.1]
      K08793 STK32, YANK; serine/threonine kinase 32 [EC:2.7.11.1]
      K08796 BRSK; BR serine/threonine kinase [EC:2.7.11.1]
      K08797 HUNK; hormonally upregulated Neu-associated kinase [EC:2.7.11.1]
      K08798 MARK; MAP/microtubule affinity-regulating kinase [EC:2.7.11.1]
      K08799 MELK; maternal embryonic leucine zipper kinase [EC:2.7.11.1]
      K08800 NUAK; NUAK family, SNF1-like kinase [EC:2.7.11.1]
      K08801 PASK; PAS domain containing serine/threonine kinase [EC:2.7.11.1]
      K08802 SNRK; SNF related kinase [EC:2.7.11.1]
      K08803 DAPK; death-associated protein kinase [EC:2.7.11.1]
      K08804 STK17; serine/threonine kinase 17 [EC:2.7.11.1]
      K08805 DCLK1_2; doublecortin-like kinase 1/2 [EC:2.7.11.1]
      K08806 PIM2; proto-oncogene serine/threonine-protein kinase Pim-2 [EC:2.7.11.1]
      K08807 PIM3; proto-oncogene serine/threonine-protein kinase Pim-3 [EC:2.7.11.1]
      K08808 PSKH; protein serine kinase H [EC:2.7.11.1]
      K08809 SPEG; striated muscle-specific serine/threonine protein kinase [EC:2.7.11.1]
      K08810 TRIO; triple functional domain protein [EC:2.7.11.1]
      K08811 TSSK, STK22; testis-specific serine kinase [EC:2.7.11.1]
      K08813 STK33; serine/threonine kinase 33 [EC:2.7.11.1]
      K08816 VRK; vaccinia related kinase [EC:2.7.11.1]
      K08826 HIPK; homeodomain interacting protein kinase [EC:2.7.11.1]
      K08827 PRPF4B; serine/threonine-protein kinase PRP4 [EC:2.7.11.1]
      K08831 SRPK2; serine/threonine-protein kinase SRPK2 [EC:2.7.11.1]
      K08832 SRPK3, STK23; serine/threonine-protein kinase SRPK3 [EC:2.7.11.1]
      K08833 MAP4K5, KHS1; mitogen-activated protein kinase kinase kinase kinase 5 [EC:2.7.11.1]
      K08834 MYO3, DFNB30; myosin III [EC:2.7.11.1]
      K08835 OXSR1, STK39; serine/threonine-protein kinase OSR1/STK39 [EC:2.7.11.1]
      K08836 SLK; STE20-like kinase [EC:2.7.11.1]
      K08837 STK10, LOK; serine/threonine kinase 10 [EC:2.7.11.1]
      K08838 STK24_25_MST4; serine/threonine-protein kinase 24/25/MST4 [EC:2.7.11.1]
      K08840 TNIK; TRAF2 and NCK interacting kinase [EC:2.7.11.1]
      K08843 LRRK1; leucine-rich repeat kinase 1 [EC:2.7.11.1]
      K08844 LRRK2; leucine-rich repeat kinase 2 [EC:2.7.11.1]
      K08845 ARAF, ARAF1; A-Raf proto-oncogene serine/threonine-protein kinase [EC:2.7.11.1]
      K08846 RIPK2; receptor-interacting serine/threonine-protein kinase 2 [EC:2.7.11.1]
      K08847 RIPK3; receptor-interacting serine/threonine-protein kinase 3 [EC:2.7.11.1]
      K08848 RIPK4; receptor-interacting serine/threonine-protein kinase 4 [EC:2.7.11.1]
      K08849 MLKL; mixed lineage kinase domain-like [EC:2.7.11.1]
      K08850 AURKX; aurora kinase, other [EC:2.7.11.1]
      K08851 TP53RK, PRPK, BUD32; TP53 regulating kinase and related kinases [EC:2.7.11.1]
      K08852 ERN1; serine/threonine-protein kinase/endoribonuclease IRE1 [EC:2.7.11.1 3.1.26.-]
      K08853 AAK; AP2-associated kinase [EC:2.7.11.1]
      K08854 BMP2K, BIKE; BMP2 inducible kinase [EC:2.7.11.1]
      K08855 GAK; cyclin G-associated kinase [EC:2.7.11.1]
      K08856 STK16; serine/threonine kinase 16 [EC:2.7.11.1]
      K08857 NEK1_4_5; serine/threonine-protein kinase Nek1/4/5 [EC:2.7.11.1]
      K08858 SBK; serine/threonine-protein kinase SBK [EC:2.7.11.1]
      K08859 STK35, PDIK1, CLIK1; serine/threonine kinase 35 [EC:2.7.11.1]
      K08860 EIF2AK3, PERK; eukaryotic translation initiation factor 2-alpha kinase 3 [EC:2.7.11.1]
      K08864 TLK; tousled-like kinase [EC:2.7.11.1]
      K08867 WNK, PRKWNK; WNK lysine deficient protein kinase [EC:2.7.11.1]
      K08872 RIOK3, SUDD; RIO kinase 3 [EC:2.7.11.1]
      K08873 SMG1; serine/threonine-protein kinase SMG1 [EC:2.7.11.1]
      K08877 UHMK1, KIS; serine/threonine-protein kinase Kist [EC:2.7.11.1]
      K08878 BCR1, BCR; breakpoint cluster region protein [EC:2.7.11.1]
      K08880 STK19; serine/threonine kinase 19 [EC:2.7.11.1]
      K08884 K08884; serine/threonine protein kinase, bacterial [EC:2.7.11.1]
      K08886 TNK2, ACK1; activated CDC42 kinase 1 [EC:2.7.10.2 2.7.11.1]
      K08957 CSNK1A; casein kinase 1, alpha [EC:2.7.11.1]
      K08958 CSNK1G; casein kinase 1, gamma [EC:2.7.11.1]
      K08959 CSNK1D; casein kinase 1, delta [EC:2.7.11.1]
      K08960 CSNK1E; casein kinase 1, epsilon [EC:2.7.11.1]
      K11479 AURKB; aurora kinase B [EC:2.7.11.1]
      K11480 AURKC; aurora kinase C [EC:2.7.11.1]
      K11481 AURKA; aurora kinase A [EC:2.7.11.1]
      K11715 ERN2; serine/threonine-protein kinase/endoribonuclease IRE2 [EC:2.7.11.1 3.1.26.-]
      K11789 DCAF1, VPRBP; DDB1- and CUL4-associated factor 1 [EC:2.7.11.1]
      K11889 impN; type VI secretion system protein ImpN [EC:2.7.11.1]
      K11912 ppkA; serine/threonine-protein kinase PpkA [EC:2.7.11.1]
      K12132 prkC, stkP; eukaryotic-like serine/threonine-protein kinase [EC:2.7.11.1]
      K12567 TTN; titin [EC:2.7.11.1]
      K12761 SNF1; carbon catabolite-derepressing protein kinase [EC:2.7.11.1]
      K12765 IME2; meiosis induction protein kinase IME2/SME1 [EC:2.7.11.1]
      K12766 MDS1, RIM11; serine/threonine-protein kinase MDS1/RIM11 [EC:2.7.11.1]
      K12771 SPS1; sporulation-specific protein 1 [EC:2.7.11.1]
      K12776 MEK1; meiosis-specific serine/threonine-protein kinase MEK1 [EC:2.7.11.1]
      K13302 SGK1; serum/glucocorticoid-regulated kinase 1 [EC:2.7.11.1]
      K13303 SGK2; serum/glucocorticoid-regulated kinase 2 [EC:2.7.11.1]
      K13304 SGK3; serum/glucocorticoid-regulated kinase 3 [EC:2.7.11.1]
      K13412 CPK; calcium-dependent protein kinase [EC:2.7.11.1]
      K13415 BRI1; protein brassinosteroid insensitive 1 [EC:2.7.10.1 2.7.11.1]
      K13416 BAK1; brassinosteroid insensitive 1-associated receptor kinase 1 [EC:2.7.10.1 2.7.11.1]
      K13417 SERK4, BKK1; somatic embryogenesis receptor kinase 4 [EC:2.7.10.1 2.7.11.1]
      K13418 SERK1; somatic embryogenesis receptor kinase 1 [EC:2.7.10.1 2.7.11.1]
      K13419 pknK; serine/threonine-protein kinase PknK [EC:2.7.11.1]
      K13420 FLS2; LRR receptor-like serine/threonine-protein kinase FLS2 [EC:2.7.11.1]
      K13428 EFR; LRR receptor-like serine/threonine-protein kinase EFR [EC:2.7.11.1]
      K13430 PBS1; serine/threonine-protein kinase PBS1 [EC:2.7.11.1]
      K13436 PTI1; pto-interacting protein 1 [EC:2.7.11.1]
      K14498 SNRK2; serine/threonine-protein kinase SRK2 [EC:2.7.11.1]
      K14500 BSK; BR-signaling kinase [EC:2.7.11.1]
      K14502 ASK6_7_9, BIN2; shaggy-related protein kinase (protein brassinosteroid insensitive 2) [EC:2.7.11.1]
      K14510 CTR1; serine/threonine-protein kinase CTR1 [EC:2.7.11.1]
      K14758 HRR25; casein kinase I homolog HRR25 [EC:2.7.11.1]
      K14949 pknG; serine/threonine-protein kinase PknG [EC:2.7.11.1]
      K15048 KALRN; kalirin [EC:2.7.11.1]
      K15409 SRPK1; serine/threonine-protein kinase SRPK1 [EC:2.7.11.1]
      K15904 kae1-bud32; bifunctional N6-L-threonylcarbamoyladenine synthase / protein kinase Bud32 [EC:2.3.1.234 2.7.11.1]
      K16194 EIF2AK1; eukaryotic translation initiation factor 2-alpha kinase 1 [EC:2.7.11.1]
      K16195 EIF2AK2; eukaryotic translation initiation factor 2-alpha kinase 2 [EC:2.7.11.1]
      K16196 EIF2AK4, GCN2; eukaryotic translation initiation factor 2-alpha kinase 4 [EC:2.7.11.1]
      K16279 KEG; E3 ubiquitin-protein ligase KEG [EC:2.7.11.1 2.3.2.27]
      K16289 ANKK1; ankyrin repeat and protein kinase domain-containing protein 1 [EC:2.7.11.1]
      K16307 CDC42BP; serine/threonine-protein kinase MRCK [EC:2.7.11.1]
      K16310 NIM1; serine/threonine-protein kinase NIM1 [EC:2.7.11.1]
      K16311 SIK2; serine/threonine-protein kinase SIK2 [EC:2.7.11.1]
      K16312 STK40, SHIK; serine/threonine-protein kinase 40 [EC:2.7.11.1]
      K16313 NRK; Nik-related protein kinase [EC:2.7.11.1]
      K16314 ELM1; serine/threonine-protein kinase ELM1 [EC:2.7.11.1]
      K16315 GSG2; serine/threonine-protein kinase haspin [EC:2.7.11.1]
      K16316 STK31, TDRD8; serine/threonine-protein kinase 31 [EC:2.7.11.1]
      K16510 RPS6KA4, MSK2; ribosomal protein S6 kinase alpha-4 [EC:2.7.11.1]
      K17529 SGK494; uncharacterized serine/threonine-protein kinase SgK494 [EC:2.7.11.1]
      K17530 DCLK3; doublecortin-like kinase 3 [EC:2.7.11.1]
      K17531 OBSCN, ARHGEF30; obscurin-RhoGEF [EC:2.7.11.1]
      K17535 TNNI3K; serine/threonine-protein kinase TNNI3K [EC:2.7.11.1]
      K17539 PDIK1L, CLIK1L; serine/threonine-protein kinase PDIK1L [EC:2.7.11.1]
      K17545 ULK4; serine/threonine-protein kinase ULK4 [EC:2.7.11.1]
      K17752 rsbT; serine/threonine-protein kinase RsbT [EC:2.7.11.1]
      K18529 KSR2; kinase suppressor of Ras 2 [EC:2.7.11.1]
      K18639 KCC4; serine/threonine-protein kinase KCC4 [EC:2.7.11.1]
      K18679 CDR2; mitosis inducer protein kinase Cdr2 [EC:2.7.11.1]
      K18680 CDR1; mitosis inducer protein kinase Cdr1 [EC:2.7.11.1]
      K19008 SIK1; serine/threonine-protein kinase SIK1 [EC:2.7.11.1]
      K19009 SIK3; serine/threonine-protein kinase SIK3 [EC:2.7.11.1]
      K19439 US3; Simplexvirus serine/threonine-protein kinase US3 [EC:2.7.11.1]
      K19440 UL13; Simplexvirus serine/threonine-protein kinase UL13 [EC:2.7.11.1]
      K19455 BGLF4; Lymphocryptovirus serine/threonine-protein kinase BGLF4 [EC:2.7.11.1]
      K19800 SCH9; serine/threonine protein kinase SCH9 [EC:2.7.11.1]
      K19830 YCK3; casein kinase I homolog 3 [EC:2.7.11.1]
      K19833 CLA4; serine/threonine-protein kinase CLA4 [EC:2.7.11.1]
      K19852 KIN1_2; serine/threonine protein kinase KIN1/2 [EC:2.7.11.1]
      K20714 OXI1; serine/threonine-protein kinase OXI1 [EC:2.7.11.1]
      K20715 PHOT; phototropin [EC:2.7.11.1]
      K20718 ER; LRR receptor-like serine/threonine-protein kinase ERECTA [EC:2.7.11.1]
      K20872 NEK2; serine/threonine-protein kinase Nek2 [EC:2.7.11.1]
      K20873 NEK3; serine/threonine-protein kinase Nek3 [EC:2.7.11.1]
      K20877 NEK8; serine/threonine-protein kinase Nek8 [EC:2.7.11.1]
      K20879 NEK10; serine/threonine-protein kinase Nek10 [EC:2.7.11.1]
      K20880 NEK11; serine/threonine-protein kinase Nek11 [EC:2.7.11.1]
      K21157 SAK1; SNF1-activating kinase 1 [EC:2.7.11.1]
      K21158 TOS3; serine/threonine-protein kinase TOS3 [EC:2.7.11.1]
      K21357 ULK1; serine/threonine-protein kinase ULK1 [EC:2.7.11.1]
      K21358 ULK3; serine/threonine-protein kinase ULK3 [EC:2.7.11.1]
      K21506 VPK1; Poxviridae serine/threonine-protein kinase 1 [EC:2.7.11.1]
      K21518 VPK2; Poxviridae serine/threonine-protein kinase 2 [EC:2.7.11.1]
      K21958 FAM20C; extracellular serine/threonine protein kinase FAM20C [EC:2.7.11.1]
      K22008 PSK1; serine/threonine-protein kinase Psk1 [EC:2.7.11.1]
      K22893 pknH; serine/threonine kinase PknH [EC:2.7.11.1]
      K23472 ypkA, yopO; serine/threonine protein kinase YpkA [EC:2.7.11.1]
      K23785 RCK2, CLK1; serine/threonine-protein kinase RCK2 [EC:2.7.11.1]
      K26102 UL97; Cytomegalovirus serine/threonine protein kinase UL97 [EC:2.7.11.1]
      K26447 PK2; Alphabaculovirus probable serine/threonine-protein kinase 2 [EC:2.7.11.1]
      K26450 PK1; Alphabaculovirus/Betabaculovirus serine/threonine-protein kinase 1 [EC:2.7.11.1]
      K26514 ORF36; Rhadinovirus serine/threonine protein kinase [EC:2.7.11.1]
      K27413 ASK1_3_5; shaggy-related protein kinase [EC:2.7.11.1]
      K27414 ASK2_8; shaggy-related protein kinase [EC:2.7.11.1]
      K27589 PSY1R; tyrosine-sulfated glycopeptide receptor 1 [EC:2.7.11.1]
      K27625 PSKR1; phytosulfokine receptor 1 [EC:2.7.11.1 4.6.1.2]
      K27626 PSKR2; phytosulfokine receptor 2 [EC:2.7.11.1]
      K28035 NPR, HAL; NPR/Hal family protein kinase [EC:2.7.11.1]
      K28077 PRK; pollen receptor-like kinase [EC:2.7.11.1]
      K28089 PEPR; leucine-rich repeat receptor-like protein kinase PEPR [EC:2.7.11.1 4.6.1.2]
    2.7.11.2 [pyruvate dehydrogenase (acetyl-transferring)] kinase
      K00898 PDK2_3_4; pyruvate dehydrogenase kinase 2/3/4 [EC:2.7.11.2]
      K12077 PDK1; pyruvate dehydrogenase kinase isoform 1 [EC:2.7.11.2]
    2.7.11.3 dephospho-[reductase kinase] kinase
    2.7.11.4 [3-methyl-2-oxobutanoate dehydrogenase (acetyl-transferring)] kinase
      K00905 BCKDK; [3-methyl-2-oxobutanoate dehydrogenase (acetyl-transferring)] kinase [EC:2.7.11.4]
    2.7.11.5 [isocitrate dehydrogenase (NADP+)] kinase
      K00906 aceK; isocitrate dehydrogenase kinase/phosphatase [EC:2.7.11.5 3.1.3.-]
    2.7.11.6 [tyrosine 3-monooxygenase] kinase
    2.7.11.7 myosin-heavy-chain kinase
      K08240 E2.7.11.7; myosin-heavy-chain kinase [EC:2.7.11.7]
    2.7.11.8 Fas-activated serine/threonine kinase
      K08290 FASTK; Fas-activated serine/threonine kinase [EC:2.7.11.8]
    2.7.11.9 Goodpasture-antigen-binding protein kinase
    2.7.11.10 IkappaB kinase
      K04467 IKBKA, IKKA, CHUK; inhibitor of nuclear factor kappa-B kinase subunit alpha [EC:2.7.11.10]
      K05410 TBK1; TANK-binding kinase 1 [EC:2.7.11.10]
      K07209 IKBKB, IKKB; inhibitor of nuclear factor kappa-B kinase subunit beta [EC:2.7.11.10]
      K07211 IKBKE, IKKE; inhibitor of nuclear factor kappa-B kinase subunit epsilon [EC:2.7.11.10]
    2.7.11.11 cAMP-dependent protein kinase
      K04345 PKA; protein kinase A [EC:2.7.11.11]
      K19584 PRKX; protein kinase X [EC:2.7.11.11]
    2.7.11.12 cGMP-dependent protein kinase
      K07376 PRKG1; cGMP-dependent protein kinase 1 [EC:2.7.11.12]
